Inflammasome-independent signalling by NLR proteins in the intestinal epithelium during CRC
Inflammasome-independent functions of NAIPs and NLRs in the intestinal epithelium. Lisa Scarfe, et al. Biochem Soc Trans. 2021 Dec 17;49(6):2601-2610. PMC8786307, F2

The NLR proteins NAIP, NLRC3, NLRX1, NLRP12 and AIM2 have all been shown to protect against CRC via inflammasome-independent pathways in the intestinal epithelium. Following NAIP knockout, epithelial cells fail to activate p53 and have elevated STAT3 phosphorylation following AOM exposure []. Nlrc3−/− mice had elevated STAT3 phosphorylation, IκBα and AKT levels following AOM/DSS exposure []. ApcMin/+Nlrx1−/− mice had increased activation of NFκB, MAPK, STAT3 []. NLRP12 deletion resulted in non-canonical NFκB activation via NFκB-induced kinase (NIK) and increased ERK signalling, which affects multiple TFs [,]. AIM2 has been shown to suppress the PI3K/AKT pathway [,,]. These pathways promote cancer via transcription of cell growth, proliferation and anti-apoptosis genes. Figure created in Biorender.com.

Text mining of the figure suggests these Homo sapiens genes: NAIP, NLRC3, STAT3, NLRX1, NLRP12, MTOR, AIM2
Text mining of the figure suggests these Mus musculus genes: Nlrc3, Stat3, Nlrx1, da, Nlrp12, Mtor, Aim2
